Organism: Bos taurus
Type: enzyme
General function: Involved in mannose binding
Specific function: Plays an important role in targeting the monocarboxylate transporters SLC16A1, SLC16A3, SLC16A8, SLC16A11 and SLC16A12 to the plasma membrane. Plays pivotal roles in spermatogenesis, embryo implantation, neural network formation and tumor progression. Stimulates adjacent fibroblasts to produce matrix metalloproteinases (MMPS). Seems to be a receptor for oligomannosidic glycans. In vitro, promotes outgrowth of astrocytic processes.

Associated metabolites
D-Mannose

Protein: Basigin (gene BSG, UniProt Q865R3, BMDBP01898)